# germacrene A acid 8beta-hydroxylase
KEGG ortholog K20767
Symbol: CYP71BL1
EC: 1.14.14.168

Functional classification
- KEGG Orthology (KO) > Brite Hierarchies > Protein families: metabolism > Cytochrome P450
- Enzymes > 1. Oxidoreductases > 1.14  Acting on paired donors, with incorporation or reduction of molecular oxygen > 1.14.14  With reduced flavin or flavoprotein as one donor, and incorporation of one atom of oxygen into the other donor > 1.14.14.168  germacrene A acid 8beta-hydroxylase
- Cytochrome P450 > Cytochrome P450, plant type > CYP71 family

Cross-references
- GO: 0102614

References
- Ikezawa N et al. Lettuce costunolide synthase (CYP71BL2) and its homolog (CYP71BL1) from sunflower catalyze distinct regio- and stereoselective hydroxylations in sesquiterpene lactone metabolism. J Biol Chem 286:21601-11 (2011) doi:10.1074/jbc.M110.216804
